Regulon: L21_leader regulon
Species: Lactobacillus delbrueckii subsp. bulgaricus ATCC BAA-365
Database: RegPrecise 3
Biological process: Ribosome biogenesis
Regulator family: RF00559
Regulog: L21_leader - Lactobacillaceae
Regulator type: RNA regulatory element
Size: 2 genes in 1 operons
Method: comparative genomics reconstruction; positions are relative to the first gene's start codon

Regulated operons:
Operon rplU-rpmA
  Element: CTCGATTCTGCAACC... at -94 (score 62.2)
  rplU (LBUL_1326): LSU ribosomal protein L21p
  rpmA (LBUL_1325): LSU ribosomal protein L27p
